Reaction: ATP + IkB-alpha <-> ADP + IkB-alpha phosphorylated (SABIO-RK)

Homo sapiens: IkappaB kinase (EC 2.7.11.10), CHUK (O15111). Source: A selective IKK-2 inhibitor blocks NF-kappa B-dependent gene expression in interleukin-1 beta-stimulated synovial fibroblasts (PMID 12813046).
  - IkB-alpha + ATP => ADP + IkB-alpha phosphorylated + IkB-alpha phosphorylated; tissue rheumatoid arthritis synovial fibroblast; recombinant; pH 7.6, 25 °C; concentration(unknown compound) 0.002 mg/ml, kcat/Km(IkB-alpha) 1.667e+04 M^-1 s^-1, Km(IkB-alpha) 6.7e-07 M, kcat 0.01111 ± 0.001667 s^-1
Homo sapiens: IkappaB kinase (EC 2.7.11.10), CHUK (O15111), NFKBIA (P25963). Source: A selective IKK-2 inhibitor blocks NF-kappa B-dependent gene expression in interleukin-1 beta-stimulated synovial fibroblasts (PMID 12813046).
  - IkB-alpha + ATP => IkB-alpha phosphorylated + ADP + IkB-alpha phosphorylated; tissue rheumatoid arthritis synovial fibroblast; inhibited by beta,gamma-Methylene ATP; rate law Competitive inhibition; recombinant; pH 7.6, 25 °C; concentration(beta,gamma-Methylene ATP) 0 to 0.001 M, Ki(beta,gamma-Methylene ATP) 4.7e-05 ± 1.7e-05 M, concentration(unknown compound) 0.002 mg/ml
  - IkB-alpha + ATP => ADP + IkB-alpha phosphorylated + IkB-alpha phosphorylated; tissue rheumatoid arthritis synovial fibroblast; inhibited by SC-514
Homo sapiens: IkappaB kinase (EC 2.7.11.10), NFKBIA (P25963), IKBKB (O14920), CHUK (O15111). Source: A selective IKK-2 inhibitor blocks NF-kappa B-dependent gene expression in interleukin-1 beta-stimulated synovial fibroblasts (PMID 12813046).
  - ATP + IkB-alpha => IkB-alpha phosphorylated + ADP + IkB-alpha phosphorylated; tissue rheumatoid arthritis synovial fibroblast; inhibited by SC-514
  values for wildtype IKK-2, pH 7.6, 25.0 °C: Km(IkB-alpha) 2.3e-07 M, Km(IkB-alpha) 6.7e-07 M, kcat(IkB-alpha) 0.0075 s^-1, kcat(IkB-alpha) 0.01111 s^-1, kcat/Km(IkB-alpha) 3.278e+04 M^-1 s^-1, kcat/Km(IkB-alpha) 1.667e+04 M^-1 s^-1
  values for wildtype IKK-i, pH 7.6, 25.0 °C: Km(IkB-alpha) 0.000219 M, kcat(IkB-alpha) 0.7153 s^-1, kcat/Km(IkB-alpha) 3333 M^-1 s^-1
Homo sapiens: IkappaB kinase (EC 2.7.11.10), NFKBIA (P25963), IKBKB (O14920), CHUK (O15111), IKBKG (Q9Y6K9). Source: A selective IKK-2 inhibitor blocks NF-kappa B-dependent gene expression in interleukin-1 beta-stimulated synovial fibroblasts (PMID 12813046).
  - IkB-alpha + ATP => IkB-alpha phosphorylated + ADP + IkB-alpha phosphorylated; tissue rheumatoid arthritis synovial fibroblast; inhibited by SC-514
  values for wildtype IKK-2, pH 7.6, 25.0 °C: Km(IkB-alpha) 2.3e-07 M, Km(IkB-alpha) 6.7e-07 M, kcat(IkB-alpha) 0.0075 s^-1, kcat(IkB-alpha) 0.01111 s^-1, kcat/Km(IkB-alpha) 3.278e+04 M^-1 s^-1, kcat/Km(IkB-alpha) 1.667e+04 M^-1 s^-1
  values for wildtype IKK-i, pH 7.6, 25.0 °C: Km(IkB-alpha) 0.000219 M, kcat(IkB-alpha) 0.7153 s^-1, kcat/Km(IkB-alpha) 3333 M^-1 s^-1
Homo sapiens: IkappaB kinase (EC 2.7.11.10), NFKBIA (P25963), CHUK (O15111). Source: A selective IKK-2 inhibitor blocks NF-kappa B-dependent gene expression in interleukin-1 beta-stimulated synovial fibroblasts (PMID 12813046).
  - ATP + IkB-alpha => IkB-alpha phosphorylated + ADP + IkB-alpha phosphorylated; tissue rheumatoid arthritis synovial fibroblast; recombinant; pH 7.6, 25 °C; kcat 0.0075 ± 0.001111 s^-1, kcat/Km(IkB-alpha) 3.278e+04 M^-1 s^-1, Km(IkB-alpha) 2.3e-07 M, concentration(unknown compound) 0.002 mg/ml
  - IkB-alpha + ATP => ADP + IkB-alpha phosphorylated + IkB-alpha phosphorylated; tissue rheumatoid arthritis synovial fibroblast; rate law Competitive product inhibition; recombinant; pH 7.6, 25 °C; concentration(ADP) 0 to 1e-05 M, concentration(unknown compound) 0.002 mg/ml, Ki(ADP) 5.9e-07 ± 8e-08 M
  - ATP + IkB-alpha => IkB-alpha phosphorylated + IkB-alpha phosphorylated + ADP; tissue rheumatoid arthritis synovial fibroblast; inhibited by SC-514; rate law Inhibition; recombinant; pH 7.6, 25 °C; concentration(SC-514) 0 to 0.001 M, concentration(unknown compound) 0.002 mg/ml, Ki(SC-514) 1.2e-06 ± 3e-07 M
  - IkB-alpha + ATP => ADP + IkB-alpha phosphorylated + IkB-alpha phosphorylated; tissue rheumatoid arthritis synovial fibroblast; inhibited by SC-514
Homo sapiens: IkappaB kinase (EC 2.7.11.10), IKBKE (Q14164). Source: A selective IKK-2 inhibitor blocks NF-kappa B-dependent gene expression in interleukin-1 beta-stimulated synovial fibroblasts (PMID 12813046).
  - ATP + IkB-alpha => ADP + IkB-alpha phosphorylated + IkB-alpha phosphorylated; tissue rheumatoid arthritis synovial fibroblast; recombinant; pH 7.6, 25 °C; Km(IkB-alpha) 0.000219 ± 6e-06 M, concentration(unknown compound) 0.002 mg/ml, kcat/Km(IkB-alpha) 3333 M^-1 s^-1, kcat 0.7153 ± 0.1997 s^-1